pentose phosphate pathway (oxidative branch) II (MetaCyc pathway; reactions matched in BKMS-react)

1. D-arabino-hex-3-ulose 6-phosphate = D-ribulose 5-phosphate + formaldehyde
   enzyme: 3-hexulose-6-phosphate synthase (EC 4.1.2.43) [Bacillus subtilis subsp. subtilis str. 168 hxlA]
   note: natural substrates
   ids: KEGG R05338; MetaCyc R10-RXN; SABIO-RK 561; BRENDA BR48972
2. D-arabino-hex-3-ulose 6-phosphate = D-fructose 6-phosphate
   enzyme: 6-phospho-3-hexuloisomerase (EC 5.3.1.27) [Bacillus subtilis subsp. subtilis str. 168 hxlB]
   note: natural substrates
   ids: KEGG R05339; MetaCyc R12-RXN; SABIO-RK 560; BRENDA BR48975
Gene names in square brackets are Swiss-Prot proteins with that EC number.